# ApaG protein
KEGG ortholog K06195
Symbol: apaG

[Functional classification]
* KEGG Orthology (KO) > Not Included in Pathway or Brite > Unclassified: signaling and cellular processes > Others

[Genes in model organisms]
* Escherichia coli K-12 MG1655: apaG
* Pseudomonas aeruginosa PAO1: PA0591

[Cross-references]
* COG: COG2967
